2-Dehydro-3-deoxy-L-galactonate
KEGG compound C20680
Also called: 2-Keto-3-deoxy-L-galactonate; L-threo-3-Deoxy-hexulosonate

Properties:
  Formula: C6H10O6
  Exact mass: 178.0477
  Mol weight: 178.14

Reactions:
  L-Galactonate <=> 2-Dehydro-3-deoxy-L-galactonate + H2O (R10532, EC 4.2.1.146)
  2-Dehydro-3-deoxy-L-galactonate <=> Pyruvate + L-Glyceraldehyde (R10550, EC 4.1.2.54)
  3,6-Anhydro-L-galactonate <=> 2-Dehydro-3-deoxy-L-galactonate (R10900, EC 5.5.1.25)
  2-Dehydro-3-deoxy-L-galactonate + NAD+ <=> (4S)-4,6-Dihydroxy-2,5-dioxohexanoate + NADH + H+ (R11035, EC 1.1.1.389)

Pathways:
  Pentose and glucuronate interconversions (map00040)
  Metabolic pathways (map01100)
  Microbial metabolism in diverse environments (map01120)

Modules:
  D-Galacturonate degradation (fungi), D-galacturonate => glycerol (M00630)

Cross-references:
  PubChem: 172232400
